SMG5: pathway-derived functional interactions
Reactome functional interaction network. Organism: Homo sapiens.

- SMG5 is acted on by [activation, same complex, shared input] PPP2CA, PPP2R1A, PPP2R2A, UPF1.
- SMG5 is acted on by [activation] PRKACA.
- SMG5 is functionally linked, without direction, to [same complex, shared input] CASC3, DKC1, EIF4A3, EIF4G1, ETF1, FAU, GSPT1, GSPT2, HDAC8, HSP90AA1, MAGOH, MAGOHB, NCBP1, NCBP2, PABPC1, PTGES3, RBM8A, RNPS1, RPL10, RPL10A, RPL11, RPL12, RPL13, RPL13A, RPL14, RPL15, RPL17, RPL18, RPL18A, RPL19, RPL21, RPL22, RPL23, RPL23A, RPL24, RPL26, RPL27, RPL27A, RPL28, RPL29, RPL3, RPL30, RPL31, RPL32, RPL34, RPL35, RPL35A, RPL36, RPL36A, RPL37, RPL37A, RPL38, RPL39, RPL4, RPL41, RPL5, RPL6, RPL7, RPL7A, RPL8, RPL9, RPLP0, RPLP1, RPLP2, RPS10, RPS11, RPS12, RPS13, RPS14, RPS15, RPS15A, RPS16, RPS17, RPS18, RPS19, RPS2, RPS20, RPS21, RPS23, RPS24, RPS25, RPS26, RPS27, RPS27A, RPS28, RPS29, RPS3, RPS3A, RPS4X, RPS4Y1, RPS5, RPS6, RPS7, RPS8, RPS9, RPSA, SMG6, SMG7, TERT, UBA52, UPF2, UPF3A, UPF3B.
- SMG5 is functionally linked, without direction, to [shared input] DCP1A, PNRC2, SMG1, SMG8, SMG9.